CES3
Organism: Homo sapiens
Identifier: Q6UWW8
Protein name: Carboxylesterase 3

Regulation collected from pathway and interaction resources:
1. Signalling regulators without a cited paper, each activates CES3: E2F1, TFDP1, TFDP2 [Wang]
2. FOXP3 (Forkhead box protein P3) regulates transcription of CES3 [HTRIdb; PMID 20554955]

Intercellular roles and location: intracellular